nootkatone
Rattus norvegicus, Comparative Toxicogenomics Database, MeSH C050302

Nootkatone binds to protein:
- Mapk1, Mapk3, Mapk14 (PMID 35833337)

Interactions in context:
- nootkatone inhibits the reaction [Rotenone results in decreased phosphorylation of AKT1 protein] (PMID 35833337)
- nootkatone inhibits the reaction [Rotenone results in increased expression of IFNG protein] (PMID 35833337)
- nootkatone inhibits the reaction [Rotenone results in increased expression of IL1B protein] (PMID 35833337)
- [nootkatone binds to MAPK3 protein] which results in decreased abundance of MAPK3 protein (PMID 35833337)
- nootkatone inhibits the reaction [Rotenone results in increased phosphorylation of MAPK3 protein] (PMID 35833337)
- nootkatone inhibits the reaction [Rotenone results in decreased phosphorylation of PIK3R1 protein] (PMID 35833337)
- nootkatone inhibits the reaction [Rotenone results in decreased phosphorylation of PIK3R3 protein] (PMID 35833337)
- nootkatone inhibits the reaction [Rotenone results in increased expression of PTGS2 protein] (PMID 35833337)
- nootkatone inhibits the reaction [Rotenone results in increased expression of SNCA protein] (PMID 35833337)
- nootkatone inhibits the reaction [Rotenone results in decreased expression of TH protein] (PMID 35833337)

Effects on cell and tissue processes:
- nootkatone inhibits the reaction [Rotenone results in decreased cognition], in Brain (PMID 35833337)
- nootkatone inhibits the reaction [Rotenone results in decreased motor behavior], in Brain (PMID 35833337)
